Activation, JNK leads to Pin-1 activation
Key event relationship 2150, AOP-Wiki
Upstream event: Activation, JNK
Downstream event: Pin-1 activation

Part of:
- Toll-like receptor 4 activation and peroxisome proliferator-activated receptor gamma inactivation leading to pulmonary fibrosis (AOP 347)